Organism: Pseudomonas aeruginosa PAO1
Location: Cytoplasmic
General function: regulation of transcription, DNA-templated, positive regulation of metabolic process
Specific function: DNA binding, sequence-specific DNA binding transcription factor activity, transcription regulatory region DNA binding

Gene Ontology:
Function: DNA binding; sequence-specific DNA binding transcription factor activity; transcription regulatory region DNA binding
Process: regulation of transcription, DNA-templated; positive regulation of metabolic process

Protein: Transcriptional regulator of N-Acetylglucosamine catabolism operon (nagR, PA3757)